Atoltivimab, maftivimab and odesivimab
KEGG drug D11922
Also called: atoltivimab, maftivimab, and odesivimab-ebgn; Inmazeb (TN)

Properties:
- Type: Monoclonal antibody combination
- Component: Atoltivimab, Maftivimab, odesivimab

Efficacy:
- Antiviral

Diseases:
- Zaire ebolavirus infection

Targets:
- Zaire ebolavirus glycoprotein

Pathways of the targets:
- Viral genome structure (ko03230)

Classification:
- Antimicrobials > Antivirals > Entry, fusion or uncoating inhibitor > Ebolavirus glycoprotein
- New drug approvals in the USA [br08319.html] > New molecular entities and new therapeutic biological products
- New drug approvals in the USA, Europe and Japan [br08328.html] > Approval dates by FDA, EMA and PMDA

Comment:
- Product: D11922<US>

Cross-references:
- PubChem: 497620335
